Causal activity model. Organism: Mus musculus.

1. transmembrane signaling receptor activity, enabled by Cd79a [direct assay: PMID 8626447]
   part of: B cell receptor signaling pathway [PMID 8626447]
   directly positively regulates (+) step 4 (protein tyrosine kinase activity) [direct assay: PMID 8626447]; step 3 (protein tyrosine kinase activity) [direct assay: PMID 8626447]

2. transmembrane signaling receptor activity, enabled by Cd79b [direct assay: PMID 8626447]
   part of: B cell receptor signaling pathway [PMID 8626447]
   directly positively regulates (+) step 4 (protein tyrosine kinase activity) [direct assay: PMID 8626447]; step 3 (protein tyrosine kinase activity) [direct assay: PMID 8626447]

3. protein tyrosine kinase activity
   input: Cd79b [PMID 8626447]
   part of: B cell receptor signaling pathway [PMID 8626447]
   directly positively regulates (+) step 5 (Syk protein tyrosine kinase activity) [direct assay: PMID 8626447]

4. protein tyrosine kinase activity
   input: Cd79a [PMID 8626447]
   part of: B cell receptor signaling pathway [PMID 8626447]
   directly positively regulates (+) step 5 (Syk protein tyrosine kinase activity) [direct assay: PMID 8626447]

5. protein tyrosine kinase activity, enabled by Syk [direct assay: PMID 9199344]
   part of: B cell receptor signaling pathway [PMID 9199344]
   directly positively regulates (+) step 6 (Shc1 protein-macromolecule adaptor activity) [direct assay: PMID 9199344]

6. protein-macromolecule adaptor activity, enabled by Shc1 [direct assay: PMID 9199344]
   part of: B cell receptor signaling pathway [PMID 9199344]
   directly positively regulates (+) step 7 (Grb2 guanyl-nucleotide exchange factor adaptor activity) [direct assay: PMID 9199344]

7. guanyl-nucleotide exchange factor adaptor activity, enabled by Grb2 [direct assay: PMID 9199344]
   part of: B cell receptor signaling pathway [PMID 9199344]
   directly positively regulates (+) step 9 (Sos1 guanyl-nucleotide exchange factor activity) [direct assay: PMID 9199344]; step 8 (Sos2 guanyl-nucleotide exchange factor activity)

8. guanyl-nucleotide exchange factor activity, enabled by Sos2
   part of: B cell receptor signaling pathway [PMID 24043312]

9. guanyl-nucleotide exchange factor activity, enabled by Sos1 [mutant phenotype, sequence orthology: PMID 11333268, PMID 29844066]
   part of: B cell receptor signaling pathway [PMID 24043312]

Gene products: Cd79a, Cd79b, Grb2, Shc1, Sos1, Sos2, Syk

Model: B cell receptor signaling pathway 1 (Mouse)